Arsenic (part 29 of 41)
Homo sapiens, Comparative Toxicogenomics Database, MeSH D001151

- [sodium arsenite results in increased abundance of Arsenic] which results in increased expression of RNGTT mRNA (PMID 39836092)
- [sodium arsenite results in increased abundance of Arsenic] which results in increased expression of RNH1 mRNA (PMID 39836092)
- [sodium arsenite results in increased abundance of Arsenic] which results in decreased expression of RNPEPL1 mRNA (PMID 39836092)
- [arsenic trichloride results in increased abundance of Arsenic] which results in decreased expression of RNR1 mRNA (PMID 35809665)
- [Copper co-treated with [arsenic trichloride results in increased abundance of Arsenic]] results in decreased expression of RNR1 mRNA (PMID 35809665)
- [Copper co-treated with [arsenic trichloride results in increased abundance of Arsenic]] results in decreased expression of RNR2 mRNA (PMID 35809665)
- [[sodium arsenite results in increased abundance of Arsenic] co-treated with [manganese chloride results in increased abundance of Manganese]] results in decreased expression of ROBO1 mRNA (PMID 39836092)
- [sodium arsenite results in increased abundance of Arsenic] which results in decreased expression of ROBO1 mRNA (PMID 39836092)
- ROCK2 mRNA results in increased susceptibility to Arsenic (PMID 17976673)
- [sodium arsenite results in increased abundance of Arsenic] which results in increased expression of ROMO1 mRNA (PMID 39836092)
- [sodium arsenite results in increased abundance of Arsenic] which results in increased expression of ROR1 mRNA (PMID 39836092)
- [sodium arsenite results in increased abundance of Arsenic] which results in decreased expression of RPA1 mRNA (PMID 39836092)
- [sodium arsenite results in increased abundance of Arsenic] which results in increased expression of RPE mRNA (PMID 39836092)
- [sodium arsenite results in increased abundance of Arsenic] which results in increased expression of RPEL1 mRNA (PMID 39836092)
- [[sodium arsenite results in increased abundance of Arsenic] co-treated with [manganese chloride results in increased abundance of Manganese]] results in increased expression of RPF2 mRNA (PMID 39836092)
- [sodium arsenite results in increased abundance of Arsenic] which results in increased expression of RPF2 mRNA (PMID 39836092)
- [sodium arsenite results in increased abundance of Arsenic] which results in increased expression of RPL17-C18ORF32 mRNA (PMID 39836092)
- [[sodium arsenite results in increased abundance of Arsenic] co-treated with [manganese chloride results in increased abundance of Manganese]] results in increased expression of RPL18A mRNA (PMID 39836092)
- [sodium arsenite results in increased abundance of Arsenic] which results in increased expression of RPL18A mRNA (PMID 39836092)
- [sodium arsenite results in increased abundance of Arsenic] which results in increased expression of RPL21 mRNA (PMID 39836092)
- [sodium arsenate results in increased abundance of Arsenic] which results in increased expression of RPL21P68 mRNA (PMID 32525701)
- [sodium arsenate results in increased abundance of Arsenic] which results in increased expression of RPL21P87 mRNA (PMID 32525701)
- [sodium arsenite results in increased abundance of Arsenic] which results in increased expression of RPL24 mRNA (PMID 39836092)
- [[sodium arsenite results in increased abundance of Arsenic] co-treated with [manganese chloride results in increased abundance of Manganese]] results in increased expression of RPL27 mRNA (PMID 39836092)
- [sodium arsenite results in increased abundance of Arsenic] which results in increased expression of RPL27 mRNA (PMID 39836092)
- [sodium arsenite results in increased abundance of Arsenic] which results in increased expression of RPL34 mRNA (PMID 39836092)
- [sodium arsenite results in increased abundance of Arsenic] which results in increased expression of RPL35 mRNA (PMID 39836092)
- [sodium arsenite results in increased abundance of Arsenic] which results in increased expression of RPL38 mRNA (PMID 39836092)
- [sodium arsenite results in increased abundance of Arsenic] which results in increased expression of RPL41P2 mRNA (PMID 39836092)
- [[sodium arsenite results in increased abundance of Arsenic] co-treated with [manganese chloride results in increased abundance of Manganese]] results in decreased expression of RPL5 mRNA (PMID 39836092)
- [sodium arsenite results in increased abundance of Arsenic] which results in decreased expression of RPL5 mRNA (PMID 39836092)
- [[sodium arsenite results in increased abundance of Arsenic] co-treated with [manganese chloride results in increased abundance of Manganese]] results in increased expression of RPL7 mRNA (PMID 39836092)
- [sodium arsenite results in increased abundance of Arsenic] which results in increased expression of RPL7 mRNA (PMID 39836092)
- [[sodium arsenite results in increased abundance of Arsenic] co-treated with [manganese chloride results in increased abundance of Manganese]] results in increased expression of RPL7A mRNA (PMID 39836092)
- [sodium arsenite results in increased abundance of Arsenic] which results in increased expression of RPL7A mRNA (PMID 39836092)
- [sodium arsenite results in increased abundance of Arsenic] which results in increased expression of RPL9 mRNA (PMID 39836092)
- [sodium arsenite results in increased abundance of Arsenic] which results in increased expression of RPP14 mRNA (PMID 39836092)
- [[sodium arsenite results in increased abundance of Arsenic] co-treated with [manganese chloride results in increased abundance of Manganese]] results in increased expression of RPP21 mRNA (PMID 39836092)
- [sodium arsenite results in increased abundance of Arsenic] which results in increased expression of RPP21 mRNA (PMID 39836092)
- [[sodium arsenite results in increased abundance of Arsenic] co-treated with [manganese chloride results in increased abundance of Manganese]] results in increased expression of RPP40 mRNA (PMID 39836092)
- [[sodium arsenite results in increased abundance of Arsenic] co-treated with [manganese chloride results in increased abundance of Manganese]] results in decreased expression of RPRD2 mRNA (PMID 39836092)
- [arsenic trichloride results in increased abundance of Arsenic] which results in decreased expression of RPS12 mRNA (PMID 35809665)
- [Copper co-treated with [arsenic trichloride results in increased abundance of Arsenic]] results in decreased expression of RPS12 mRNA (PMID 35809665)
- [Copper co-treated with [arsenic trichloride results in increased abundance of Arsenic]] results in decreased expression of RPS13 mRNA (PMID 35809665)
- [arsenic trichloride results in increased abundance of Arsenic] which results in decreased expression of RPS15 mRNA (PMID 35809665)
- [sodium arsenite results in increased abundance of Arsenic] which results in increased expression of RPS15 mRNA (PMID 39836092)
- [sodium arsenite results in increased abundance of Arsenic] which results in increased expression of RPS15A mRNA (PMID 39836092)
- [sodium arsenite results in increased abundance of Arsenic] which results in increased expression of RPS16 mRNA (PMID 39836092)
- [sodium arsenite results in increased abundance of Arsenic] which results in increased expression of RPS17 mRNA (PMID 39836092)
- [arsenic trichloride results in increased abundance of Arsenic] which results in decreased expression of RPS18 mRNA (PMID 35809665)
- [Copper co-treated with [arsenic trichloride results in increased abundance of Arsenic]] results in decreased expression of RPS19 mRNA (PMID 35809665)
- [arsenic trichloride results in increased abundance of Arsenic] which results in decreased expression of RPS2 mRNA (PMID 35809665)
- [arsenic trichloride results in increased abundance of Arsenic] which results in decreased expression of RPS20 mRNA (PMID 35809665)
- [sodium arsenite results in increased abundance of Arsenic] which results in increased expression of RPS21 mRNA (PMID 39836092)
- [arsenic trichloride results in increased abundance of Arsenic] which results in decreased expression of RPS24 mRNA (PMID 35809665)
- [Copper co-treated with [arsenic trichloride results in increased abundance of Arsenic]] results in decreased expression of RPS24 mRNA (PMID 35809665)
- [Copper co-treated with [arsenic trichloride results in increased abundance of Arsenic]] results in decreased expression of RPS25 mRNA (PMID 35809665)
- [sodium arsenite results in increased abundance of Arsenic] which results in decreased expression of RPS25 mRNA (PMID 39836092)
- [[sodium arsenite results in increased abundance of Arsenic] co-treated with [manganese chloride results in increased abundance of Manganese]] results in increased expression of RPS26 mRNA (PMID 39836092)
- [sodium arsenite results in increased abundance of Arsenic] which results in increased expression of RPS26 mRNA (PMID 39836092)
- [arsenic trichloride results in increased abundance of Arsenic] which results in decreased expression of RPS27 mRNA (PMID 35809665)
- [Copper co-treated with [arsenic trichloride results in increased abundance of Arsenic]] results in decreased expression of RPS27 mRNA (PMID 35809665)
- [Copper co-treated with [arsenic trichloride results in increased abundance of Arsenic]] results in decreased expression of RPS27A mRNA (PMID 35809665)
- [[sodium arsenite results in increased abundance of Arsenic] co-treated with [manganese chloride results in increased abundance of Manganese]] results in increased expression of RPS27A mRNA (PMID 39836092)
- [sodium arsenite results in increased abundance of Arsenic] which results in increased expression of RPS27A mRNA (PMID 39836092)
- [sodium arsenite results in increased abundance of Arsenic] which results in increased expression of RPS28 mRNA (PMID 39836092)
- [sodium arsenate results in increased abundance of Arsenic] which results in decreased expression of RPS29 mRNA (PMID 32525701)
- [arsenic trichloride results in increased abundance of Arsenic] which results in decreased expression of RPS4X mRNA (PMID 35809665)
- [sodium arsenite results in increased abundance of Arsenic] which results in increased expression of RPS4X mRNA (PMID 39836092)
- [arsenic trichloride results in increased abundance of Arsenic] which results in decreased expression of RPS5 mRNA (PMID 35809665)
- [[sodium arsenite results in increased abundance of Arsenic] co-treated with [manganese chloride results in increased abundance of Manganese]] results in decreased expression of RPS6KA1 mRNA (PMID 39836092)
- [sodium arsenite results in increased abundance of Arsenic] which results in decreased expression of RPS6KA1 mRNA (PMID 39836092)
- [sodium arsenite results in increased abundance of Arsenic] which results in increased expression of RPS6KA4 mRNA (PMID 39836092)
- Sirolimus inhibits the reaction [[[sodium arsenite results in increased abundance of Arsenic] which co-treated with Benzo(a)pyrene] results in increased phosphorylation of RPS6KB1 protein] (PMID 32802178)
- [[sodium arsenite results in increased abundance of Arsenic] which co-treated with Benzo(a)pyrene] results in increased phosphorylation of RPS6KB1 protein (PMID 32802178)
- Wortmannin inhibits the reaction [[[sodium arsenite results in increased abundance of Arsenic] which co-treated with Benzo(a)pyrene] results in increased phosphorylation of RPS6KB1 protein] (PMID 32802178)
- [[sodium arsenite results in increased abundance of Arsenic] co-treated with [manganese chloride results in increased abundance of Manganese]] results in decreased expression of RPS6KC1 mRNA (PMID 39836092)
- [arsenic trichloride results in increased abundance of Arsenic] which results in decreased expression of RPS7 mRNA (PMID 35809665)
- [arsenic trichloride results in increased abundance of Arsenic] which results in decreased expression of RPS9 mRNA (PMID 35809665)
- [sodium arsenate results in increased abundance of Arsenic] which results in decreased expression of RPSA2 mRNA (PMID 32525701)
- [sodium arsenate results in increased abundance of Arsenic] which results in decreased expression of RPTN mRNA (PMID 32525701)
- [sodium arsenite results in increased abundance of Arsenic] which results in decreased expression of RRAGD mRNA (PMID 39836092)
- [sodium arsenite results in increased abundance of Arsenic] which results in decreased expression of RRBP1 mRNA (PMID 39836092)
- [[sodium arsenite results in increased abundance of Arsenic] co-treated with [manganese chloride results in increased abundance of Manganese]] results in increased expression of RREB1 mRNA (PMID 39836092)
- [[sodium arsenite results in increased abundance of Arsenic] co-treated with [manganese chloride results in increased abundance of Manganese]] results in increased expression of RRN3 mRNA (PMID 39836092)
- [[sodium arsenite results in increased abundance of Arsenic] co-treated with [manganese chloride results in increased abundance of Manganese]] results in increased expression of RRP1 mRNA (PMID 39836092)
- [sodium arsenite results in increased abundance of Arsenic] which results in increased expression of RRP1 mRNA (PMID 39836092)
- [[sodium arsenite results in increased abundance of Arsenic] co-treated with [manganese chloride results in increased abundance of Manganese]] results in increased expression of RRP9 mRNA (PMID 39836092)
- [[sodium arsenite results in increased abundance of Arsenic] co-treated with [manganese chloride results in increased abundance of Manganese]] results in increased expression of RSL1D1 mRNA (PMID 39836092)
- [sodium arsenite results in increased abundance of Arsenic] which results in increased expression of RSL1D1 mRNA (PMID 39836092)
- [sodium arsenite results in increased abundance of Arsenic] which results in increased expression of RSL24D1 mRNA (PMID 39836092)
- [[sodium arsenite results in increased abundance of Arsenic] co-treated with [manganese chloride results in increased abundance of Manganese]] results in decreased expression of RSPO1 mRNA (PMID 39836092)
- [sodium arsenite results in increased abundance of Arsenic] which results in increased expression of RSPRY1 mRNA (PMID 39836092)
- [sodium arsenite results in increased abundance of Arsenic] which results in decreased expression of RSRP1 mRNA (PMID 39836092)
- [sodium arsenite results in increased abundance of Arsenic] which results in increased expression of RTCA mRNA (PMID 39836092)
- [[sodium arsenite results in increased abundance of Arsenic] co-treated with [manganese chloride results in increased abundance of Manganese]] results in decreased expression of RTKN2 mRNA (PMID 39836092)
- [sodium arsenite results in increased abundance of Arsenic] which results in decreased expression of RTKN2 mRNA (PMID 39836092)
- [sodium arsenite results in increased abundance of Arsenic] which results in increased expression of RTL6 mRNA (PMID 39836092)
- [[sodium arsenite results in increased abundance of Arsenic] co-treated with [manganese chloride results in increased abundance of Manganese]] results in increased expression of RTL8A mRNA (PMID 39836092)
- [sodium arsenite results in increased abundance of Arsenic] which results in increased expression of RTL8A mRNA (PMID 39836092)
- [sodium arsenite results in increased abundance of Arsenic] which results in increased expression of RTL8C mRNA (PMID 39836092)
- [sodium arsenite results in increased abundance of Arsenic] which results in increased expression of RTN1 mRNA (PMID 39836092)
- [sodium arsenite results in increased abundance of Arsenic] which results in decreased expression of RTN4 mRNA (PMID 39836092)
- [[sodium arsenite results in increased abundance of Arsenic] co-treated with [manganese chloride results in increased abundance of Manganese]] results in decreased expression of RTN4R mRNA (PMID 39836092)
- [sodium arsenite results in increased abundance of Arsenic] which results in decreased expression of RTN4R mRNA (PMID 39836092)
- [[sodium arsenite results in increased abundance of Arsenic] co-treated with [manganese chloride results in increased abundance of Manganese]] results in decreased expression of RUNX2 mRNA (PMID 39836092)
- [sodium arsenite results in increased abundance of Arsenic] which results in decreased expression of RUNX2 mRNA (PMID 39836092)
- [sodium arsenite results in increased abundance of Arsenic] which results in increased expression of RWDD1 mRNA (PMID 39836092)
- [sodium arsenite results in increased abundance of Arsenic] which results in decreased expression of RWDD2B mRNA (PMID 39836092)
- [[sodium arsenite results in increased abundance of Arsenic] co-treated with [manganese chloride results in increased abundance of Manganese]] results in increased expression of RXYLT1 mRNA (PMID 39836092)
- [sodium arsenite results in increased abundance of Arsenic] which results in increased expression of RXYLT1 mRNA (PMID 39836092)
- [sodium arsenate results in increased abundance of Arsenic] which results in decreased expression of RYR1 mRNA (PMID 32525701)
- [[sodium arsenite results in increased abundance of Arsenic] co-treated with [manganese chloride results in increased abundance of Manganese]] results in decreased expression of S100A10 mRNA (PMID 39836092)
- [sodium arsenite results in increased abundance of Arsenic] which results in decreased expression of S100A10 mRNA (PMID 39836092)
- [sodium arsenite results in increased abundance of Arsenic] which results in increased expression of S100A11 mRNA (PMID 39836092)
- [[sodium arsenite results in increased abundance of Arsenic] co-treated with [manganese chloride results in increased abundance of Manganese]] results in decreased expression of S100A16 mRNA (PMID 39836092)
- [sodium arsenite results in increased abundance of Arsenic] which results in decreased expression of S100A16 mRNA (PMID 39836092)
- [2,2',4,4'-tetrabromodiphenyl ether co-treated with [sodium arsenite results in increased abundance of Arsenic]] results in increased expression of S100A4 mRNA (PMID 39922519)
- [sodium arsenate results in increased abundance of Arsenic] which results in decreased expression of S100A7 mRNA (PMID 32525701)
- [sodium arsenate results in increased abundance of Arsenic] which results in decreased expression of S100A8 mRNA (PMID 32525701)
- [sodium arsenate results in increased abundance of Arsenic] which results in decreased expression of S100A9 mRNA (PMID 32525701)
- [[sodium arsenite results in increased abundance of Arsenic] co-treated with [manganese chloride results in increased abundance of Manganese]] results in increased expression of S1PR1 mRNA (PMID 39836092)
- [sodium arsenite results in increased abundance of Arsenic] which results in increased expression of S1PR1 mRNA (PMID 39836092)
- [sodium arsenite results in increased abundance of Arsenic] which results in decreased expression of SACS mRNA (PMID 39836092)
- [[sodium arsenite results in increased abundance of Arsenic] co-treated with [manganese chloride results in increased abundance of Manganese]] results in increased expression of SAMD11 mRNA (PMID 39836092)
- [[sodium arsenite results in increased abundance of Arsenic] co-treated with [manganese chloride results in increased abundance of Manganese]] results in decreased expression of SAMD12 mRNA (PMID 39836092)
- [sodium arsenite results in increased abundance of Arsenic] which results in decreased expression of SAMD12 mRNA (PMID 39836092)
- [sodium arsenate results in increased abundance of Arsenic] which results in increased expression of SAMD4A mRNA (PMID 32525701)
- [sodium arsenate results in increased abundance of Arsenic] which results in decreased expression of SAMD9 mRNA (PMID 32525701)
- [sodium arsenite results in increased abundance of Arsenic] which results in decreased expression of SAMHD1 mRNA (PMID 39836092)
- [[sodium arsenite results in increased abundance of Arsenic] co-treated with [manganese chloride results in increased abundance of Manganese]] results in increased expression of SAMM50 mRNA (PMID 39836092)
- [sodium arsenite results in increased abundance of Arsenic] which results in increased expression of SAMM50 mRNA (PMID 39836092)
- [[sodium arsenite results in increased abundance of Arsenic] co-treated with [manganese chloride results in increased abundance of Manganese]] results in decreased expression of SANBR mRNA (PMID 39836092)
- [sodium arsenite results in increased abundance of Arsenic] which results in increased expression of SAP130 mRNA (PMID 39836092)
- [sodium arsenite results in increased abundance of Arsenic] which results in increased expression of SARAF mRNA (PMID 39836092)
- [[sodium arsenite results in increased abundance of Arsenic] co-treated with [manganese chloride results in increased abundance of Manganese]] results in increased expression of SART1 mRNA (PMID 39836092)
- [sodium arsenite results in increased abundance of Arsenic] which results in increased expression of SART3 mRNA (PMID 39836092)
- [[sodium arsenite results in increased abundance of Arsenic] co-treated with [manganese chloride results in increased abundance of Manganese]] results in increased expression of SASH1 mRNA (PMID 39836092)
- [[sodium arsenite results in increased abundance of Arsenic] co-treated with [manganese chloride results in increased abundance of Manganese]] results in increased expression of SAT1 mRNA (PMID 39836092)
- [sodium arsenite results in increased abundance of Arsenic] which results in increased expression of SAT1 mRNA (PMID 39836092)
- [sodium arsenite results in increased abundance of Arsenic] which results in decreased expression of SAV1 mRNA (PMID 39836092)
- [[sodium arsenite results in increased abundance of Arsenic] co-treated with [manganese chloride results in increased abundance of Manganese]] results in increased expression of SBDS mRNA (PMID 39836092)
- [sodium arsenite results in increased abundance of Arsenic] which results in increased expression of SBDS mRNA (PMID 39836092)
- [sodium arsenite results in increased abundance of Arsenic] which results in increased expression of SBF1 mRNA (PMID 39836092)
- [sodium arsenite results in increased abundance of Arsenic] which results in decreased expression of SBF2 mRNA (PMID 39836092)
- [sodium arsenate results in increased abundance of Arsenic] which results in decreased expression of SBSN mRNA (PMID 32525701)
- [[sodium arsenite results in increased abundance of Arsenic] co-treated with [manganese chloride results in increased abundance of Manganese]] results in decreased expression of SC5D mRNA (PMID 39836092)
- [[sodium arsenite results in increased abundance of Arsenic] co-treated with [manganese chloride results in increased abundance of Manganese]] results in increased expression of SCAF11 mRNA (PMID 39836092)
- [sodium arsenite results in increased abundance of Arsenic] which results in increased expression of SCAF11 mRNA (PMID 39836092)
- [arsenic trichloride results in increased abundance of Arsenic] which results in decreased expression of SCAP mRNA (PMID 35625704)
- [[sodium arsenite results in increased abundance of Arsenic] co-treated with [manganese chloride results in increased abundance of Manganese]] results in increased expression of SCARF2 mRNA (PMID 39836092)
- [[sodium arsenite results in increased abundance of Arsenic] co-treated with [manganese chloride results in increased abundance of Manganese]] results in decreased expression of SCCPDH mRNA (PMID 39836092)
- [sodium arsenite results in increased abundance of Arsenic] which results in decreased expression of SCCPDH mRNA (PMID 39836092)
- [sodium arsenite results in increased abundance of Arsenic] which results in decreased expression of SCD mRNA (PMID 39836092)
- [sodium arsenite results in increased abundance of Arsenic] which results in increased expression of SCD5 mRNA (PMID 39836092)
- [sodium arsenite results in increased abundance of Arsenic] which results in increased expression of SCFD2 mRNA (PMID 39836092)
- [sodium arsenate results in increased abundance of Arsenic] which results in increased expression of SCG5 mRNA (PMID 32525701)
- [sodium arsenate results in increased abundance of Arsenic] which results in increased expression of SCHIP1 mRNA (PMID 32525701)
- [[sodium arsenite results in increased abundance of Arsenic] co-treated with [manganese chloride results in increased abundance of Manganese]] results in decreased expression of SCN9A mRNA (PMID 39836092)
- [sodium arsenite results in increased abundance of Arsenic] which results in decreased expression of SCN9A mRNA (PMID 39836092)
- [sodium arsenate results in increased abundance of Arsenic] which results in decreased expression of SCNN1D mRNA (PMID 32525701)
- [[sodium arsenite results in increased abundance of Arsenic] co-treated with [manganese chloride results in increased abundance of Manganese]] results in increased expression of SCOC mRNA (PMID 39836092)
- [sodium arsenate results in increased abundance of Arsenic] which results in increased expression of SCRG1 mRNA (PMID 32525701)
- [[sodium arsenite results in increased abundance of Arsenic] co-treated with [manganese chloride results in increased abundance of Manganese]] results in decreased expression of SCRN2 mRNA (PMID 39836092)
- [[sodium arsenite results in increased abundance of Arsenic] co-treated with [manganese chloride results in increased abundance of Manganese]] results in increased expression of SCYL2 mRNA (PMID 39836092)
- [sodium arsenite results in increased abundance of Arsenic] which results in decreased expression of SCYL3 mRNA (PMID 39836092)
- [[sodium arsenite results in increased abundance of Arsenic] co-treated with [manganese chloride results in increased abundance of Manganese]] results in decreased expression of SDC2 mRNA (PMID 39836092)
- [sodium arsenite results in increased abundance of Arsenic] which results in decreased expression of SDC2 mRNA (PMID 39836092)
- [sodium arsenite results in increased abundance of Arsenic] which results in increased expression of SDC3 mRNA (PMID 39836092)
- [sodium arsenate results in increased abundance of Arsenic] which results in increased expression of SDCBP mRNA (PMID 32525701)
- [sodium arsenite results in increased abundance of Arsenic] which results in increased expression of SDCBP mRNA (PMID 39836092)
- [sodium arsenite results in increased abundance of Arsenic] which results in increased expression of SDE2 mRNA (PMID 39836092)
- [sodium arsenate results in increased abundance of Arsenic] which results in decreased expression of SDR16C5 mRNA (PMID 32525701)
- [sodium arsenate results in increased abundance of Arsenic] which results in decreased expression of SDR9C7 mRNA (PMID 32525701)
- [[sodium arsenite results in increased abundance of Arsenic] co-treated with [manganese chloride results in increased abundance of Manganese]] results in increased expression of SEC22B mRNA (PMID 39836092)
- [sodium arsenite results in increased abundance of Arsenic] which results in increased expression of SEC22B mRNA (PMID 39836092)
- [[sodium arsenite results in increased abundance of Arsenic] co-treated with [manganese chloride results in increased abundance of Manganese]] results in increased expression of SEC23IP mRNA (PMID 39836092)
- [sodium arsenite results in increased abundance of Arsenic] which results in increased expression of SEC23IP mRNA (PMID 39836092)
- [[sodium arsenite results in increased abundance of Arsenic] co-treated with [manganese chloride results in increased abundance of Manganese]] results in increased expression of SEC24A mRNA (PMID 39836092)
- [sodium arsenite results in increased abundance of Arsenic] which results in decreased expression of SEC24C mRNA (PMID 39836092)
- [[sodium arsenite results in increased abundance of Arsenic] co-treated with [manganese chloride results in increased abundance of Manganese]] results in increased expression of SEC62 mRNA (PMID 39836092)
- [sodium arsenite results in increased abundance of Arsenic] which results in increased expression of SEC62 mRNA (PMID 39836092)
- [sodium arsenite results in increased abundance of Arsenic] which results in increased expression of SEC63 mRNA (PMID 39836092)
- [sodium arsenite results in increased abundance of Arsenic] which results in decreased expression of SECISBP2 mRNA (PMID 39836092)
- [[sodium arsenite results in increased abundance of Arsenic] co-treated with [manganese chloride results in increased abundance of Manganese]] results in increased expression of SEL1L3 mRNA (PMID 39836092)
- [sodium arsenite results in increased abundance of Arsenic] which results in increased expression of SEL1L3 mRNA (PMID 39836092)
- [[sodium arsenite results in increased abundance of Arsenic] co-treated with [manganese chloride results in increased abundance of Manganese]] results in increased expression of SELENOI mRNA (PMID 39836092)
- [sodium arsenite results in increased abundance of Arsenic] which results in increased expression of SELENOI mRNA (PMID 39836092)
- [[sodium arsenite results in increased abundance of Arsenic] co-treated with [manganese chloride results in increased abundance of Manganese]] results in increased expression of SELENOK mRNA (PMID 39836092)
- [sodium arsenite results in increased abundance of Arsenic] which results in increased expression of SELENOK mRNA (PMID 39836092)
- [[sodium arsenite results in increased abundance of Arsenic] co-treated with [manganese chloride results in increased abundance of Manganese]] results in decreased expression of SELENON mRNA (PMID 39836092)
- [sodium arsenite results in increased abundance of Arsenic] which results in decreased expression of SELENON mRNA (PMID 39836092)
- [[sodium arsenite results in increased abundance of Arsenic] co-treated with [manganese chloride results in increased abundance of Manganese]] results in increased expression of SELENOS mRNA (PMID 39836092)
- [sodium arsenate results in increased abundance of Arsenic] which results in decreased expression of SELENOW mRNA (PMID 32525701)
